Reaction: N-acyl-L-amino-acid amidohydrolase
KEGG reaction R01263

Equation:
N-Acyl-L-amino acid + H2O <=> Carboxylate + L-Amino acid

Compounds:
* H2O (C00001, H2O)
* Carboxylate (C00060, CO2R)
* L-Amino acid (C00151, C2H4NO2R)
* N-Acyl-L-amino acid (C02850, C3H3NO3R2)

Substrate-product pairs:
* L-Amino acid / N-Acyl-L-amino acid (RC00064)
* Carboxylate / N-Acyl-L-amino acid (RC00328)

Enzymes:
* N-acyl-aliphatic-L-amino acid amidohydrolase (EC 3.5.1.14)

Comment:
* general reaction
* aliphatic L-amino acid

Cross-references:
* RHEA: 15568
